Pos5 required for iron-sulfur cluster biogenesis
Organism: Saccharomyces cerevisiae S288C
Type: Gene Ontology causal activity model

Activities:
1. NADH kinase activity, enabled by POS5 [PMID 12727869]
   occurs in: mitochondrial matrix [PMID 12727869]
   part of: iron-sulfur cluster assembly [PMID 20889970]

Gene products: POS5